A KEGG ortholog group

## Functional classification
KEGG Orthology (KO) > Brite Hierarchies > Protein families: genetic information processing > Transcription factors
Transcription factors > Prokaryotic type > Helix-turn-helix > Other families

Name of this ortholog: putative transcriptional regulator
KEGG ortholog K07730

## Cross-references
COG: COG1497
